Relations of Homo sapiens EXOC3-AS1 in Comparative Toxicogenomics Database, through Pathway Commons

EXOC3-AS1 is affected by N,N-diethyl-m-toluamide [PMID 28991164]; N-methyl-4-phenylpyridinium [PMID 24810058]; acrylamide [PMID 32763439]; belinostat [PMID 27188386]; cisplatin [PMID 27392435]; fipronil [PMID 28991164]; urethane [PMID 28818685]; valproic acid [PMID 23179753, 27188386].